A biosynthetic gene cluster
Organism: Chitinophaga sancti (NCBI taxon 1004)
Biosynthetic class: PKS, Trans-AT type I
Locus: HQ680975.1
Annotation: completeness complete, quality questionable.

Genes, in cluster order
- AEC04346.1: major facilitator superfamily protein. predicted role: transport
- elaA (AEC04347.1): NusG antitermination factor
- elaB (AEC04348.1): PfaD family protein. role: scaffold biosynthesis; domain order PKS_AT
- elaC (AEC04349.1): acyltransferase. role: scaffold biosynthesis; domain order PKS_AT
- elaD (AEC04350.1): hypothetical protein
- elaE (AEC04351.1): acyl carrier protein. role: tailoring
- elaF (AEC04352.1): beta-ketoacyl acyl carrier protein synthase. role: scaffold biosynthesis; domain order PKS_KS(Enediyne-KS)
- elaG (AEC04353.1): cytochrome P450. role: tailoring; domains p450
- elaH (AEC04354.1): hypothetical protein. role: regulation
- elaI (AEC04355.1): putative chorismate lyase. predicted role: biosynthetic, additional; domains DUF98
- elaJ (AEC04356.1): polyketide synthase. role: scaffold biosynthesis; domain order CAL_domain - ACP - PKS_KS(Trans-AT-KS) - Trans-AT_docking - PKS_DH2 - PKS_KR - PP-binding - PKS_KS(Trans-AT-KS) - Trans-AT_docking
- elaK (AEC04357.1): polyketide synthase. role: scaffold biosynthesis; domain order PKS_KR - cMT - PKS_PP - PKS_KS(Trans-AT-KS) - Trans-AT_docking - PKS_DH2 - PKS_KR - ACP - cMT - ACP_beta - PKS_ER - PKS_KS(Trans-AT-KS) - Trans-AT_docking - PKS_DH2 - PKS_KR - PKS_PP - PKS_KS(Trans-AT-KS) - Trans-AT_docking - ACP_beta - ACP_beta
- elaL (AEC04358.1): hydroxymethylglutaryl-CoA synthase. role: tailoring; domains Chal_sti_synt_N
- elaM (AEC04359.1): enoyl-CoA hydratase/isomerase. role: tailoring; domain order ECH
- elaN (AEC04360.1): enoyl-CoA hydratase/isomerase. role: tailoring; domain order ECH
- elaO (AEC04361.1): polyketide synthase. role: scaffold biosynthesis; domain order PKS_KS(Trans-AT-KS) - Trans-AT_docking - PKS_KR - PP-binding - PKS_KS(Trans-AT-KS)
- elaP (AEC04362.1): polyketide synthase. role: scaffold biosynthesis; domain order PKS_DH2 - ACP - PKS_KR - PKS_KS(Trans-AT-KS) - PP-binding - Trans-AT_docking - PKS_KR - PP-binding - PKS_KS(Trans-AT-KS) - Trans-AT_docking - PKS_DH2 - PKS_PP - PKS_KS(Trans-AT-KS) - Trans-AT_docking - PKS_DH2 - PKS_KR
- elaQ (AEC04363.1): polyketide synthase. role: scaffold biosynthesis; domain order cMT - ACP - PKS_KS(Trans-AT-KS) - Trans-AT_docking - PKS_KR - PKS_PP - PKS_KS(Trans-AT-KS) - Trans-AT_docking - PKS_DH2 - PKS_KR - cMT - PKS_PP - PKS_KS(Trans-AT-KS) - Trans-AT_docking
- elaR (AEC04364.1): polyketide synthase. role: scaffold biosynthesis; domain order PKS_DH2 - PKS_KR - PKS_PP - PKS_KS(Trans-AT-KS) - Trans-AT_docking - PP-binding - Thioesterase
- elaS (AEC04365.1): methyltransferase. role: tailoring

Assembly line
Module 0 on elaJ (PKS trans at starter): ligase - ACP
Module 1 on elaJ (PKS trans at): ketosynthase - ketoreductase (stereochemistry B) - dehydratase - ACP
Module 2 on elaJ, elaK (PKS trans at): ketosynthase - ketoreductase (stereochemistry B) - methyltransferase - ACP
Module 3 on elaK (PKS trans at): ketosynthase - ketoreductase (stereochemistry B) - dehydratase - enoylreductase - methyltransferase - ACP
Module 4 on elaK (PKS trans at): ketosynthase - ketoreductase (stereochemistry B) - dehydratase - ACP
Module 5 on elaK (PKS trans at): ketosynthase - ACP
Module 6 on elaO (PKS trans at): ketosynthase - ketoreductase (stereochemistry B) - ACP
Module 7 on elaO, elaP (PKS trans at): ketosynthase - ketoreductase (stereochemistry B) - dehydratase - ACP
Module 8 on elaP (PKS trans at): ketosynthase - ketoreductase (stereochemistry B) - ACP
Module 9 on elaP (PKS trans at): ketosynthase - dehydratase - ACP
Module 10 on elaP, elaQ (PKS trans at): ketosynthase - ketoreductase (stereochemistry B) - dehydratase - methyltransferase - ACP
Module 11 on elaQ (PKS trans at): ketosynthase - ketoreductase (stereochemistry B) - ACP
Module 12 on elaQ (PKS trans at): ketosynthase - ketoreductase (stereochemistry B) - dehydratase - methyltransferase - ACP
Module 13 on elaQ, elaR (PKS trans at): ketosynthase - ketoreductase (stereochemistry B) - dehydratase - ACP
Module 14 on elaR (PKS trans at): ketosynthase - ACP

References: PMID 21472917

This cluster makes elansolid A1 (MIBiG BGC0000178).

Compounds
- elansolid A1: C38H52O7, 620.3713 Da; SMILES [C@@]1(C)(O)C[C@@](C)(C)C2C1C=C(C)C([H])(/C=C\C=C\C=C/C(C(C)C(C/C=C(/C=C/C(O)=O)\C)O)O)C2C(OC)C1=CC=C(O)C=C1; bioactivity: antibacterial, cytotoxic